Pathway figure: Schematic overview of LATS1/YAP/RHAMM pathway and the regulatory effects of LATS1 in the LATS1/YAP/RHAMM pathway
Paper: Low-frequency ultrasound and microbubbles combined with simvastatin promote the apoptosis of MCF-7 cells by affecting the LATS1/YAP/RHAMM pathway. Haige Li, et al. Mol Med Rep. 2018 Sep;18(3):2724-2732. PMC6102727, Figure 7
Text mining of the figure suggests these Homo sapiens genes: LATS1, KLF5, MTOR

Caption: Schematic overview of LATS1/YAP/RHAMM pathway and the regulatory effects of LATS1 in the LATS1/YAP/RHAMM pathway. LATS1, large tumor suppressor 1; YAP, yes-associated protein; RHAMM, receptor for the hyaluronan-mediated motility; p, phosphorylated; KLF5, Kruppel-like factor 5; ERK, extracellular regulated protein kinases; AKT, protein kinase B; mTOR, mammalian target of rapamycin.
